Increase, Ca++ (intracellular) leads to Mitochondrial electron transport chain, disrupted
Key event relationship 60, AOP-Wiki
Upstream event: Increase, Ca++ (intracellular)
Downstream event: Mitochondrial electron transport chain, disrupted

Part of:
- Calcium-mediated neuronal ROS production and energy imbalance (AOP 26)

Empirical evidence:
- Mitochondrial electron transport chain disruption follows intracellular Ca++ dysregulation [1]

References:
- ↑ Lebrecht D1, Kirschner J, Geist A, Haberstroh J, Walker UA. 2010. Cardiovasc Pathol 19(5): e167-74.